Organism: Homo sapiens
Source: CORUM
Purification: anti tag coimmunoprecipitation; affinity technology; nucleic acid uv cross-linking assay
Reference: PMID 16356927

Subunits (3):
- CSDE1 (cold shock domain containing E1): Cold shock domain-containing protein E1
- IGF2BP1 (insulin like growth factor 2 mRNA binding protein 1): Insulin-like growth factor 2 mRNA-binding protein 1
- PABPC1 (poly(A) binding protein cytoplasmic 1): Polyadenylate-binding protein 1

Complex: CSDE1-IGF2BP1-PABPC1 complex
The adenine-rich autoregulatory sequence (ARS) interacts with CSDE1, IGF2BP1 and PABPC1 to form a heteromeric RNP complex that represses PABP mRNA translation under physiological conditions.
Synonyms: UNR-IMP1-PABP complex
Functions: cytoplasm; negative regulation of translation
